Pathway: polypeptide chain elongation
Organism: Alcanivorax borkumensis (strain ATCC 700651 / DSM 11573 / NCIMB 13689 / SK2)

Class: Protein biosynthesis

Member: Elongation factor P, gene efp (ABO_2446), UniProt Q0VLQ4
  Location: Cytoplasm
  Function: Involved in peptide bond synthesis. Alleviates ribosome stalling that occurs when 3 or more consecutive Pro residues or the sequence PPG is present in a protein, possibly by augmenting the peptidyl transferase activity of the ribosome. Modification of Lys-34 is required for alleviation.
  Evidence for the pathway: by sequence model
Member: Elongation factor protein EfpL, gene efpL (ABO_0684), UniProt Q0VRR6
  Location: Cytoplasm
  Function: Involved in peptide bond synthesis. Alleviates ribosome stalling at di-proline-containing sequences; in rare cases stalled nascent peptides lacking di-Pro can also be rescued.
  Evidence for the pathway: by sequence model
